Curated chemical-gene interactions, Comparative Toxicogenomics Database
Organism: Homo sapiens

The compound results in decreased activity of protein:
- ABCB1 (PMID 18425719)

Compound: Polyenes (MeSH D011090)
